Reaction pattern (SMIRKS) and its reactant and product patterns
[#8:2]([H])-[#6:10]1:[#6:9](:[#1,*:12]):[#6:8]:[#6:7]:[#6:6](:[#1,*:11]):[#6:5]:1-[#8:1]([H])>>[#8-]-[#6:10](=[#8:2])\[#6:9](:[#1,*:12]):[#6:8]/[#6:7]:[#6:6](:[#1,*:11])\[#6:5](-[#8-])=[#8:1]
[#8:2]([H])-[#6:10]1:[#6:9](:[#1,*:12]):[#6:8]:[#6:7]:[#6:6](:[#1,*:11]):[#6:5]:1-[#8:1]([H])
[$([O;H1]C1=C[C;R2]2=[C;R2](C=CC=C2)C=C1[O;H1]),$([#6]~[#6]!@-c1[c;R1](-,:[!F!Cl!Br!I]):[c;R1][c;R]c([O;H1])c1[O;H1]),$([O;H1]c1[cH1]c(-[#1,#8])[cH1]c(-[#6,#16])c1[O;H1]),$([!#8]-,=C([!#8])c1c[c;R1]c([O;H1])c([O;H1])c1),$([O;H1]c1cccc(Oc2ccccc2)c1[O;H1]),$([O-][N+](=O)c1ccccc1),$([#6;H3]-c1[c;H1]c(-[#6;H3])c([O;H1])c([O;H1])[c;H1]1),$(Oc1cc(C([O-])=O)c([O;H1])c([O;H1])n1),$([#6;H3]-c1[c;H1][c;H1]c([O;H1])c([O;H1])c1-[#6;H3]),$([#6;H3]-c1[c;H1][c;H1]c(-[#6;H3])c([O;H1])c1[O;H1]),$([#6;H3]-c1[c;H1]c([O;H1])c([O;H1])[c;H1]c1-[#6;H3]),$([#7]!@-c1cccc([O;H1])c1[O;H1]),$([O;H1]c1c[c;H1][c;R2]2cccc[c;R2]2c1[O;H1]),$(Oc1nccc(=O)c1O),$([#6;H3]-c1[c;H1]c([c;H1]c([O;H1])c1[O;H1])C(O)=O)]
[#8-]-[#6:10](=[#8:2])\[#6:9](:[#1,*:12]):[#6:8]/[#6:7]:[#6:6](:[#1,*:11])\[#6:5](-[#8-])=[#8:1]

Rule bt0254-4224.2: vic-Dihydroxyaromatic + vic-Dihydroxypyridine > intradiol ring cleavage